STE20
Saccharomyces cerevisiae, iPTMnet

Note: the organism is that of the substrates

Substrates (phosphorylation sites) (4):
- STE20 (mitogen-activated protein kinase kinase kinase kinase STE20): T777 (PhosphoGRID); PMID 7608157
- HTB1 (histone H2B): S11 (PhosphoGRID); PMID 15652479
- STE11 (mitogen-activated protein kinase kinase kinase STE11): S281 (PhosphoGRID); S285 (PhosphoGRID); T286 (PhosphoGRID); PMID 10837245
- DCP2 (decapping enzyme complex catalytic subunit): S137 (PhosphoGRID); PMID 20513766
